# Alvocidib (USAN/INN)
KEGG drug D09868

[Properties]
  Formula: C21H20ClNO5
  Exact mass: 401.1030
  Mol weight: 401.84

[Efficacy]
  Antineoplastic, Cyclin-dependent kinase (CDK) inhibitor

[Targets]
  CDK1
  CDK2
  CDK4
  CDK6
  CDK7

[Class]
  Antineoplastic
  DG03138  CDK inhibitor

[Classification]
  Drug groups > Antineoplastic > DG03138  CDK inhibitor > DG02041  Alvocidib
  Target-based classification of drugs > Protein kinases > Serine/threonine kinases > CMGC group > CDK1
  Target-based classification of drugs > Protein kinases > Serine/threonine kinases > CMGC group > CDK2
  Target-based classification of drugs > Protein kinases > Serine/threonine kinases > CMGC group > CDK4
  Target-based classification of drugs > Protein kinases > Serine/threonine kinases > CMGC group > CDK6
  Target-based classification of drugs > Protein kinases > Serine/threonine kinases > CMGC group > CDK7

[Comment]
  Chemical structure group: DG02041

[Cross-references]
  CAS: 146426-40-6
  PubChem: 135626623
  PDB-CCD: CPB[PDBj]
  LigandBox: D09868
